# References for The PacL1 Chaparone Protein (PacL1) Family (TC 8.A.201)

Boudehen, Y.M., M. Faucher, X. Maréchal, R. Miras, J. Rech, Y. Rombouts, O. Sénèque, M. Wallat, P. Demange, J.Y. Bouet, O. Saurel, P. Catty, C. Gutierrez, and O. Neyrolles. (2022). Mycobacterial resistance to zinc poisoning requires assembly of P-ATPase-containing membrane metal efflux platforms. Nat Commun 13: 4731.
Padilla-Benavides, T., J.E. Long, D. Raimunda, C.M. Sassetti, and J.M. Argüello. (2013). A novel P(1B)-type Mn2+-transporting ATPase is required for secreted protein metallation in mycobacteria. J. Biol. Chem. 288: 11334-11347.